An enzyme

## Reaction
* UDP-N-acetyl-alpha-D-galactosamine + N-acetyl-D-galactosaminyl-alpha-(1->3)-N,N'-diacetyl-alpha-D-bacillosaminyl-diphospho-tritrans,heptacis-undecaprenol = UDP + N-acetyl-D-galactosaminyl-alpha-(1->4)-N-acetyl-D-galactosaminyl-alpha-(1->3)-N,N'-diacetyl-alpha-D-bacillosaminyl-diphospho-tritrans,heptacis-undecaprenol

## Substrates
* UDP-N-acetyl-alpha-D-galactosamine; N-acetyl-D-galactosaminyl-alpha-(1->3)-N,N'-diacetyl-alpha-D-bacillosaminyl-diphospho-tritrans,heptacis-undecaprenol

## Products
* UDP; N-acetyl-D-galactosaminyl-alpha-(1->4)-N-acetyl-D-galactosaminyl-alpha-(1->3)-N,N'-diacetyl-alpha-D-bacillosaminyl-diphospho-tritrans,heptacis-undecaprenol

This enzyme is N-acetylgalactosamine-N,N'-diacetylbacillosaminyl-diphospho-undecaprenol 4-alpha-N-acetylgalactosaminyltransferase.
EC 2.4.1.291
Class: Transferases > Glycosyltransferases > Hexosyltransferases
Systematic name: UDP-N-acetyl-alpha-D-galactosamine:N-acetylgalactosaminyl-alpha-(1->3)-N,N'-diacetyl-alpha-D-bacillosaminyl-diphospho-tritrans,heptacis-undecaprenol 3-alpha-N-acetyl-D-galactosaminyltransferase
Also called: PglJ

## Comment
* Isolated from Campylobacter jejuni. Part of a bacterial N-linked glycosylation pathway.

## Orthologs
* N-acetylgalactosamine-N,N'-diacetylbacillosaminyl-diphospho-undecaprenol 4-alpha-N-acetylgalactosaminyltransferase (pglJ, K17248)

## History
* EC 2.4.1.291 created 2012

## References
* Glover KJ et al. In vitro assembly of the undecaprenylpyrophosphate-linked heptasaccharide for prokaryotic N-linked glycosylation. Proc Natl Acad Sci U S A 102:14255-9 (2005) PMID:16186480
* Chen MM et al. Polyisoprenol specificity in the Campylobacter jejuni N-linked glycosylation pathway. Biochemistry 46:14342-8 (2007) PMID:18034500
